an alpha-Kdo-(2->4)-alpha-Kdo-(2->6)-lipid IVA (cpd39489) in ModelSEED biochemistry

formula C40H56N2O37P2R4, charge -6; SMILES *[C@@H](O)CC(=O)N[C@H]1[C@H](OC[C@H]2O[C@H](OP(=O)([O-])[O-])[C@H](NC(=O)C[C@@H](*)O)[C@@H](OC(=O)C[C@@H](*)O)[C@@H]2O)O[C@H](CO[C@]2(C(=O)[O-])C[C@@H](O[C@]3(C(=O)[O-])C[C@@H](O)[C@@H](O)[C@@H]([C@H](O)CO)O3)[C@@H](O)[C@@H]([C@H](O)CO)O2)[C@@H](OP(=O)([O-])[O-])[C@@H]1OC(=O)C[C@@H](*)O

ChEBI 176429

Formed in:
- CMP-KDO + an alpha-Kdo-(2->6)-lipid IVA <=> CMP + H+ + an alpha-Kdo-(2->4)-alpha-Kdo-(2->6)-lipid IVA (rxn56705)
Consumed in:
- Long-Chain-Acyl-ACPs + an alpha-Kdo-(2->4)-alpha-Kdo-(2->6)-lipid IVA <=> ACP + an alpha-Kdo-(2->4)-alpha-Kdo-(2->6)-(acyl)-lipid IVA (rxn56706)